# calcium/calmodulin dependent protein kinase ID
Class: enzyme
Family: CAMK1 family
Genes: human CAMK1D; mouse Camk1d; rat Camk1d

Ligands:
1. Approved drug: bosutinib (inhibitor, inhibition; pIC50 7.0; human; PMID 19039322)